Aminoacyl-tRNA biosynthesis in Saccharomyces cerevisiae S288C
Subsystem of Smallbone2013 - Yeast metabolic model with modular rate law, merged with Pritchard 2002 (BioModels BIOMD0000000473), a genome-scale metabolic model of Saccharomyces cerevisiae S288C. It holds 20 reactions.
The model assigns no subsystems; reactions are grouped by the KEGG pathway of their KEGG reaction, so a group may be only a fragment of its pathway.

- ATP + L-alanine + tRNA(Ala) ⇌ Ala-tRNA(Ala) + AMP + diphosphate in the cell. alanyl-tRNA synthetase, no gene assigned.
- ATP + L-arginine + tRNA(Arg) ⇌ AMP + Arg-tRNA(Arg) + diphosphate in the cell. arginyl-tRNA synthetase, no gene assigned.
- ATP + L-asparagine + tRNA(Asn) ⇌ AMP + Asn-tRNA(Asn) + diphosphate in the cell. Asparaginyl-tRNA synthetase, no gene assigned.
- ATP + L-aspartate + tRNA(Asp) ⇌ AMP + Asp-tRNA(Asp) + diphosphate in the cell. Aspartyl-tRNA synthetase, no gene assigned.
- ATP + L-cysteine + tRNA(Cys) ⇌ AMP + Cys-tRNA(Cys) + diphosphate in the cell. cysteinyl-tRNA synthetase, no gene assigned.
- ATP + L-glutamine + tRNA(Gln) ⇌ AMP + diphosphate + Gln-tRNA(Gln) in the cell. glutaminyl-tRNA synthetase, no gene assigned.
- ATP + L-glutamate + tRNA(Glu) ⇌ AMP + diphosphate + Glu-tRNA(Glu) in the cell. glutamyl-tRNA synthetase, no gene assigned.
- ATP + L-glycine + tRNA(Gly) ⇌ AMP + diphosphate + Gly-tRNA(Gly) in the cell. glycyl-tRNA synthetase, no gene assigned.
- ATP + L-histidine + tRNA(His) ⇌ AMP + diphosphate + His-tRNA(His) in the cell. histidyl-tRNA synthetase, no gene assigned.
- ATP + L-isoleucine + tRNA(Ile) ⇌ AMP + diphosphate + Ile-tRNA(Ile) in the cell. isoleucyl-tRNA synthetase, no gene assigned.
- ATP + L-leucine + tRNA(Leu) ⇌ AMP + diphosphate + Leu-tRNA(Leu) in the cell. leucyl-tRNA synthetase, no gene assigned.
- ATP + L-lysine + tRNA(Lys) ⇌ AMP + diphosphate + Lys-tRNA(Lys) in the cell. lysyl-tRNA synthetase, no gene assigned.
- ATP + L-methionine + tRNA(Met) ⇌ AMP + diphosphate + Met-tRNA(Met) in the cell. methionyl-tRNA synthetase, no gene assigned.
- ATP + L-phenylalanine + tRNA(Phe) ⇌ AMP + diphosphate + Phe-tRNA(Phe) in the cell. phenylalanyl-tRNA synthetase, no gene assigned.
- ATP + L-proline + tRNA(Pro) ⇌ AMP + diphosphate + Pro-tRNA(Pro) in the cell. prolyl-tRNA synthetase, no gene assigned.
- ATP + L-serine + tRNA(Ser) ⇌ AMP + diphosphate + Ser-tRNA(Ser) in the cell. seryl-tRNA synthetase, no gene assigned.
- ATP + L-threonine + tRNA(Thr) ⇌ AMP + diphosphate + Thr-tRNA(Thr) in the cell. threonyl-tRNA synthetase, no gene assigned.
- ATP + L-tryptophan + tRNA(Trp) ⇌ AMP + diphosphate + Trp-tRNA(Trp) in the cell. tryptophanyl-tRNA synthetase, no gene assigned.
- ATP + L-tyrosine + tRNA(Tyr) ⇌ AMP + diphosphate + Tyr-tRNA(Tyr) in the cell. tyrosyl-tRNA synthetase, no gene assigned.
- ATP + L-valine + tRNA(Val) ⇌ AMP + diphosphate + Val-tRNA(Val) in the cell. valyl-tRNA synthetase, no gene assigned.